NHP10 (SGD:S000002160)
GO-CAM causal activity model. Organism: Saccharomyces cerevisiae S288C.

Annotated activities:
- NHP10 has DNA end binding [direct assay: PMID 19726587]
- NHP10 has heteroduplex DNA loop binding [direct assay: PMID 19726587]
- NHP10 acts in telomere maintenance via recombination [genetic interaction: PMID 23390378]
- NHP10 acts in double-strand break repair [mutant phenotype: PMID 17762868]
- NHP10 acts in chromatin remodeling [direct assay: PMID 12887900]
Other statements:
- NHP10 (located in nucleus) [high throughput direct assay: PMID 14562095]
- NHP10 (part of Ino80 complex) [physical interaction: PMID 24034245]